Mag
Organism: Mus musculus
Protein name: Myelin-associated glycoprotein

Ligands in cell-cell communication lists:
1. Col2a1 (Collagen alpha-1(II) chain): listed by Baccin 2020, CellTalkDB, LIANA mouse consensus, NicheNet v1, OmniPath ligrecextra, Skelly 2018; predicted; ecm ligand; curators' verdict: correct; PMID 2446864
2. Fn1 (Fibronectin): listed by Baccin 2020, ConnectomeDB2025, LIANA mouse consensus, NicheNet v1, OmniPath ligrecextra, Skelly 2018; predicted; ecm ligand; curators' verdict: correct; PMID 11423128
3. Col3a1 (Collagen alpha-1(III) chain): listed by Baccin 2020, CellTalkDB, LIANA mouse consensus, OmniPath ligrecextra, Skelly 2018; ecm ligand; curators' verdict: correct; PMID 2446864
4. Col9a1 (Collagen alpha-1(IX) chain): listed by Baccin 2020, CellTalkDB, LIANA mouse consensus, Skelly 2018; secreted ligand; curators' verdict: correct; PMID 2446864
5. Col9a2 (Collagen alpha-2(IX) chain): listed by Baccin 2020, CellTalkDB, LIANA mouse consensus, Skelly 2018; secreted ligand; curators' verdict: correct; PMID 2446864
6. Col9a3: listed by Baccin 2020, CellTalkDB, LIANA mouse consensus, Skelly 2018; ecm ligand; curators' verdict: correct; PMID 2446864
7. Mag (Myelin-associated glycoprotein): listed by Baccin 2020, CellChatDB v2, NicheNet v1; MAG signalling; cell-cell contact; KEGG: mmu04514; membrane ligand; curators' verdict: correct
8. A2ACT7: listed by OmniPath ligrecextra; PMID 2446864, 32196115
9. App (Amyloid-beta precursor protein): listed by NicheNet v1; predicted
10. Col1a1 (Collagen alpha-1(I) chain): listed by NicheNet v1; predicted
11. Col4a1 (Collagen alpha-1(IV) chain): listed by NicheNet v1; predicted
12. G3X995: listed by OmniPath ligrecextra; PMID 2446864
13. I7HJR1: listed by OmniPath ligrecextra; PMID 2446864
14. Igsf10 (Immunoglobulin superfamily member 10): listed by LIANA mouse consensus
15. Lgals3 (Galectin-3): listed by CellTalkDB; PMID 7539053